Reaction: H2O + Cyclic sn-2,3-phosphoglycerol <-> sn-Glycerol 3-phosphate (SABIO-RK)

Escherichia coli: glycerophosphodiester phosphodiesterase (EC 3.1.4.46), glpQ (P09394). Source: Periplasmic glycerophosphodiester phosphodiesterase of Escherichia coli, a new enzyme of the glp regulon (PMID 6304089).
  - H2O + Cyclic sn-2,3-phosphoglycerol => sn-Glycerol 3-phosphate; activated by Ca2+; pH 9, 25 °C; concentration(unknown compound) 0.0002 to 0.002 mg/ml, concentration(Ca2+) 0.01 M, concentration(Cyclic sn-2,3-phosphoglycerol) 0 to 0.0005 M, Vmax 0.0001217 katal g^-1, Km(Cyclic sn-2,3-phosphoglycerol) 0.0007 M